Eif2ak2 (MGI:MGI:1353449)
GO-CAM causal activity model. Organism: Mus musculus.

Annotated activities:
- Eif2ak2 has double-stranded RNA binding [PMID 21703541]
- Eif2ak2 acts causally upstream of or within protein phosphorylation [PMID 15542627]
- Eif2ak2 acts causally upstream of or within endoplasmic reticulum unfolded protein response [PMID 15542627]
- Eif2ak2 acts causally upstream of or within translation [PMID 7519779]
- Eif2ak2 acts causally upstream of or within negative regulation of apoptotic process [PMID 15542627]
- Eif2ak2 acts causally upstream of or within protein autophosphorylation [PMID 7519779]
- Eif2ak2 has protein binding; input Zfp346 [PMID 10488071]
- Eif2ak2 has protein binding; input Galk1 [PMID 7519779]
- Eif2ak2 has protein kinase activity [PMID 7519779]